# lacto-N-tetraose lacto-N-biosylhydrolase
KEGG reaction R05166

[Equation]
Lacto-N-tetraose + H2O <=> Lacto-N-biose + Lactose

[Compounds]
* H2O (C00001, H2O)
* Lactose (C00243, C12H22O11)
* Lacto-N-tetraose (C06371, C26H45NO21)
* Lacto-N-biose (C06372, C14H25NO11)

[Substrate-product pairs]
* Lactose / Lacto-N-tetraose (RC00049)
* Lacto-N-tetraose / Lacto-N-biose (RC00049)

[Enzymes]
* lacto-N-biosidase (EC 3.2.1.140)

[Comment]
* oligosaccharide lacto-N-biosylhydrolase
* Same as: R06116

[Cross-references]
* RHEA: 21571
